Reaction: an N-acylated-D-amino acid (MNXM736206) + H2O (WATER) = a carboxylate (MNXM739617) + a D-alpha-amino acid (MNXM774)
Not balanced or not checked.
Compounds:
- an N-acylated-D-amino acid (MNXM736206; metacycM:N-ACYL-D-AMINO-ACID), C3H2NO3*2, charge -1, SMILES [*]C(=O)N[C@H]([*])C(=O)[O-]
- H2O (WATER; mnx:WATER), H2O, charge 0, SMILES [H]O[H]
- a carboxylate (MNXM739617; metacycM:Carboxylates), CO2*, charge -1, SMILES [*]C(=O)[O-]
- a D-alpha-amino acid (MNXM774; chebi:59871), C2H4NO2*, charge 0, SMILES [*][C@@H]([NH3+])C(=O)[O-]

The same reaction in each source database:
- MetaCyc: an N-acylated-D-amino acid + H2O => a D-amino acid + a carboxylate

Names: N-acyl-D-amino-acid deacylase
EC numbers: 3.5.1.81 (N-acyl-D-amino-acid deacylase)
Source identifiers: MetaCyc 3.5.1.81-RXN
MetaNetX MNXR147553
